Organism: Streptococcus suis (strain 98HAH33)

Sub-pathway: D-glyceraldehyde 3-phosphate and acetaldehyde from 2-deoxy-alpha-D-ribose 1-phosphate
Step 2 of 2: Deoxyribose-phosphate aldolase, gene deoC (SSU98_1096), UniProt A4W1L5, EC 4.1.2.4
  2-deoxy-D-ribose 5-phosphate = D-glyceraldehyde 3-phosphate + acetaldehyde [RHEA:12821]
  Location: Cytoplasm
  Function: Catalyzes a reversible aldol reaction between acetaldehyde and D-glyceraldehyde 3-phosphate to generate 2-deoxy-D-ribose 5-phosphate.
  Evidence for the pathway: by sequence model

Pathway: 2-deoxy-D-ribose 1-phosphate degradation (carbohydrate degradation) in Streptococcus suis (strain 98HAH33).
